Pathway figure: Licoflavone A Suppresses Gastric Cancer Growth and Metastasis by Blocking the VEGFR-2 Signaling Pathway
Paper: Licoflavone A Suppresses Gastric Cancer Growth and Metastasis by Blocking the VEGFR-2 Signaling Pathway. Gong Hongxia, et al. J Oncol. 2022;2022:5497991. PMC9061026, F8
Automatic matches of the figure's words to Homo sapiens gene names (unchecked): PIK3CA, PIK3CB, PIK3CD, PIK3CG, PIK3R3, PIK3R4, PIK3R5, PIK3R6, PIK3R1, PIK3R2, AKT1, AKT2, AKT3, VEGFA, VEGFB, VEGFC, VEGFD, PGF, IFT172, MAP2K7, MAP2K1, MAP2K2, EPHB2, MAPK1, MAPK3, ITK, SLC22A3

Caption: The schematic representation of the proposed model. LA inhibits activation of VEGFR2, blocking downstream PI3K/AKT and MEK/ERK signaling pathways, which represses GC cell proliferation and metastasis, and induces cycle arrest as well as apoptosis.
